Organism: Homo sapiens
EC: 2.7.10.2
Location: Cytoplasm; cytoskeleton
General function: Involved in non-membrane spanning protein tyrosine kinase activity
Specific function: Regulates cytoskeleton remodeling during cell differentiation, cell division and cell adhesion. Localizes to dynamic actin structures, and phosphorylates CRK and CRKL, DOK1, and other proteins controlling cytoskeleton dynamics. Phosphorylates PSMA7 that leads to an inhibition of proteasomal activity and cell cycle transition blocks
Domains: SH2 (PF00017), SH3_1 (PF00018), Pkinase_Tyr (PF07714), F_actin_bind (PF08919)

Associated metabolites
Magnesium; Manganese; Adenosine triphosphate; ADP; Dasatinib (PMID 17016423, 20072833, 11752352)

Gene Ontology
Function: protein binding; manganese ion binding; protein kinase activity; cation binding; protein tyrosine kinase activity; non-membrane spanning protein tyrosine kinase activity; adenyl nucleotide binding; transferase activity; transferase activity, transferring phosphorus-containing groups; transition metal ion binding; kinase activity; nucleoside binding; catalytic activity; binding; purine nucleoside binding; adenyl ribonucleotide binding; atp binding; metal ion binding; ion binding; magnesium ion binding
Process: peptidyl-tyrosine phosphorylation; metabolic process; protein amino acid phosphorylation; phosphorylation; phosphate metabolic process; phosphorus metabolic process; signal transduction; regulation of cellular process; cellular metabolic process; regulation of biological process; biological regulation

References
PMID 15489334, PMID 16710414, PMID 18669648, PMID 19690332, PMID 18691976, PMID 19369195, PMID 17081983, PMID 18187866, PMID 19413330, PMID 17525332, PMID 18083107, PMID 17974005, PMID 18220336, PMID 19534553, PMID 17344846, PMID 17192257, PMID 2198571, PMID 3787260, PMID 12522270, PMID 15886098, PMID 16678104

Protein: Tyrosine-protein kinase ABL2 (gene ABL2, UniProt P42684, HMDBP01329, locus 1q25.2); also called Abelson murine leukemia viral oncogene homolog 2, Abelson-related gene protein, Tyrosine-protein kinase ARG